Graphical abstract
Activating CD137 Signaling Promotes Sprouting Angiogenesis via Increased VEGFA Secretion and the VEGFR2/Akt/eNOS Pathway. Bo Li, et al. Mediators Inflamm. 2020;2020:1649453. PMC7604604, F8

Graphical abstract. Activation of CD137 signaling promoted sprouting angiogenesis via increased VEGFA secretion and the VEGFR2/Akt/eNOS pathway. CD137 upregulated the expression of VEGFR2 on the filopodia of migrating endothelial cells to sense VEGFA in the milieu. Therefore, increased VEGFA secretion together with the VEGFR2 activation induced downstream Akt/eNOS transduction, leading to proliferation, migration, and angiogenesis.

Text mining of the figure suggests these Homo sapiens genes: VEGFA, KDR, TNFRSF9
